Ligands:
Approved drug: eptinezumab (antibody, binding, selective; pEC50 10.0; human)
Approved drug: fremanezumab (antibody, binding, selective; pKd 10.3; human)
Approved drug: galcanezumab (antibody, binding, selective; pKd 8.7; human)

Target: α-CGRP